Pathway figure: Cyanophycin synthesis pathway of Achromobacter sp
Paper: Whole-genome sequencing of an axenic Achromobacter sp. strain PD1 reveals genomic potential for cyanophycin production. Yingfen Zhao, et al. Microbiol Resour Announc. 2025 Oct;14(10). PMC12509546, F1

Caption: Cyanophycin synthesis pathway of Achromobacter sp. PD1 reconstructed from whole-genome sequencing results. Enzyme Commission (EC) numbers in purple boxes represent the specific enzymes catalyzing each step in the pathway. Gene names (in purple text) correspond to the encoding genes for these enzymes
